Organism: Homo sapiens

Regulation collected from pathway and interaction resources:
PRKAA1 (5'-AMP-activated protein kinase catalytic subunit alpha-1) inhibits [this gene product] [SIGNOR, Wang; PMID 11724780, 21892142]
PRKAA1+PRKAA2+PRKAB1+PRKAB2+PRKAG1+PRKAG2+PRKAG3 complex inhibits [this gene product] [SIGNOR, SPIKE; PMID 11724780, 21892142]
PRKACA (cAMP-dependent protein kinase catalytic subunit alpha) acts on [this gene product] [PhosphoSite, Reactome, iPTMnet; PMID 11698644, 23918932]
PRKAG2 (5'-AMP-activated protein kinase subunit gamma-2) inhibits [this gene product] [SIGNOR, Wang; PMID 11724780]
Signalling regulators without a cited paper, each inhibits [this gene product]: CASTOR1, SESN2 [KEGG]; PRKAA2, PRKAB1, PRKAB2, PRKAG1, PRKAR1A, PRKAR1B, PRKAR2A, PRKAR2B [Wang]; PRKACG [Reactome, Wang]
Signalling regulators without a cited paper, each activates [this gene product]: CDKN1A, PTPA [Cui2007, Wang]; PPP2R5D [Wang]; PRKAA2+PRKAB2+PRKAG2 [SPIKE]
Signalling regulators without a cited paper, each activates (majority of sources) or inhibits [this gene product]: PRKACB [Cui2007, Reactome, Wang]
FOXA1 (Hepatocyte nuclear factor 3-alpha) induces transcription of [this gene product] [ExTRI, GEREDB, NTNU.Curated, PAZAR, DoRothEA confidence D; PMID 20534694]
FOXA2 (Hepatocyte nuclear factor 3-beta) induces transcription of [this gene product] [ExTRI, GEREDB, NTNU.Curated; PMID 20534694]
POU2F1 (POU domain, class 2, transcription factor 1) represses transcription of [this gene product] [ExTRI, NTNU.Curated; PMID 19359385]
Phosphorylation at Ser196 by PRKACA [KEA, PhosphoSite, Reactome; PMID 11698644]
Phosphorylation at Ser556 by PRKAG2 [SIGNOR; PMID 11724780]
Phosphorylation at Thr651 by PRKACA [KEA; PMID 11698644]
Phosphorylation at Thr653 by PRKACA [KEA; PMID 11698644]
Binding partners, no direction known: MLX [HINT, HPRD, Lit-BM-17; PMID 11230181, 33961781, 14742444, 20382893]

Intercellular roles and location: intracellular

Target: MLXIPL
Identifier: Q9NP71
Protein name: Carbohydrate-responsive element-binding protein